Reaction: 4,4'-diaponeurosporenoate glucosyltransferase
KEGG reaction R07655

## Equation
4,4'-Diaponeurosporenic acid <=> Glucosyl-4,4'-diaponeurosporenoate

## Compounds
- 4,4'-Diaponeurosporenic acid (C16146, C30H40O2)
- Glucosyl-4,4'-diaponeurosporenoate (C16147, C36H50O7)

## Substrate-product pairs
- 4,4'-Diaponeurosporenic acid / Glucosyl-4,4'-diaponeurosporenoate (RC00523)

## Pathways
- Carotenoid biosynthesis (map00906)
- Metabolic pathways (map01100)
- Biosynthesis of secondary metabolites (map01110)

## Modules
- Staphyloxanthin biosynthesis, bacteria, farnesyl-PP => staphyloxanthin (M01038)

## Enzymes
- (EC 2.4.1.-)

## Orthologs
- 4,4'-diaponeurosporenoate glycosyltransferase (crtQ, K10211)

## Comment
- 4,4'-diaponeurosporenoate glycosyltransferase(crtQ)
- incomplete reaction (unidentified  D-glucose donor)
